# Colorblindness
KEGG disease H00976
Category: Nervous system disease

Colorblindness is the inability or decreased ability to perceive color differences. Dichromacy is a condition characterized by reduced dimension of color vision in which one of the three basic color mechanisms is absent or not functioning. Anomalous trichromacy is the milder form of color vision deficiency, with ability to discriminate between different colors in varying degrees but not normal. Dichromacy and anomalous trichromacy are subdivided into three types: protan, deutan, and tritan depending on the affected cone type. Protan and deutan types consist red-green defects. Inherited red-green color vision defects affect 8% of males. Tritan type defect leads to inherited blue-yellow defect that is fairly rare.

## Genes
  (CBP) OPN1LW (opsin 1, long wave sensitive)
  (CBD) OPN1MW (opsin 1, medium wave sensitive)
  (CBT) OPN1SW (opsin 1, short wave sensitive)

## Subgroups
  Protanomaly
  Dichromacy
  Anomalous trichromacy

## Classification
  Human diseases in ICD-11 classification > 09 Diseases of the visual system > Impairment of visual functions > 9D44  Impairment of colour vision

## Cross-references
  ICD-11: 9D44
  MeSH: D003117
  OMIM: 303700 303800 303900 190900

## References
  Simunovic MP. Colour vision deficiency. Eye (Lond) 24:747-55 (2010) doi:10.1038/eye.2009.251
  Tovee MJ. The molecular genetics and evolution of primate colour vision. Trends Neurosci 17:30-7 (1994) PMID:7511848
  Bouman MA. The simple perfection of quantum correlation in human vision. Prog Neurobiol 78:38-60 (2006) doi:10.1016/j.pneurobio.2005.11.006
  Ueyama H et al. Novel missense mutations in red/green opsin genes in congenital color-vision deficiencies. Biochem Biophys Res Commun 294:205-9 (2002) PMID:12051694 [OPN1LW OPN1MW]
  Weitz CJ et al. Human tritanopia associated with two amino acid substitutions in the blue-sensitive opsin. Am J Hum Genet 50:498-507 (1992) PMID:1531728 [OPN1SW]
